Complex: PDGFRB-SNX4 complex
Species: Homo sapiens
Database: CORUM
Description: SNX1, SNX1A, and SNX2 were readily coimmunoprecipitated with PDGF receptors (beta isoform), while SNX4 was coimmunoprecipitated to a lesser extent. As with the insulin receptor and EGF receptor, no association was detectable between the PDGF receptor and SNX3. SNX4 = splice variant/isoform;
Functions: platelet-derived growth factor receptor activity; platelet-derived growth factor receptor binding
Cell line: human SNX expressed in COS7 cells
Purification: coimmunoprecipitation; western blot
Reference: PMID 9819414

Subunits (2):
- PDGFRB (platelet derived growth factor receptor beta): Platelet-derived growth factor receptor beta
- SNX4 (sorting nexin 4): Sorting nexin-4
